Zeranol
Homo sapiens, Comparative Toxicogenomics Database, MeSH D015029

Zeranol results in increased expression of protein:
- BCL2, PKD2, PTGS2, TRPC3, TRPC6 (PMID 27224899)
- CCND1, JAG1 (PMID 22113133)
- CRH (PMID 23538034)

Zeranol results in increased expression of mRNA:
- MAOA, SERPINA3, TFF1, TGFB3 (PMID 10811566)
- CITED2, GSTM3, SLC6A14 (PMID 11331657)
- CRH (PMID 23538034)

Zeranol binds to protein:
- ESR1 (PMID 19913605)
- ESR2 (PMID 30742918)
- SHBG (PMID 25349334)

Zeranol results in increased expression of protein modified form:
- MAPK1, MAPK3, PRKCD (PMID 23538034)

Zeranol results in increased phosphorylation of protein:
- MAPK1, MAPK3, PRKCB (PMID 27224899)

Zeranol results in increased activity of protein:
- ESR1 (PMID 11331656)

Zeranol results in decreased expression of mRNA:
- MIR34B (PMID 22113133)

Interactions in context:
- Zeranol inhibits the reaction [Homocysteine results in increased expression of BAX protein] (PMID 16757814)
- Zeranol inhibits the reaction [Homocysteine results in decreased expression of BCL2 protein] (PMID 16757814)
- 2-(2-amino-3-methoxyphenyl)-4H-1-benzopyran-4-one inhibits the reaction [Zeranol results in increased expression of CRH mRNA] (PMID 23538034)
- Zeranol inhibits the reaction [Homocysteine affects the expression of EDN1 protein] (PMID 16757814)
- ethyl-1-(4-(2*3*3-trichloroacrylamide)phenyl)-5-(trifluoromethyl)-1H-pyrazole-4-carboxylate inhibits the reaction [Zeranol results in increased phosphorylation of MAPK1 protein] (PMID 27224899)
- ML 204 inhibits the reaction [Zeranol results in increased phosphorylation of MAPK1 protein] (PMID 27224899)
- ethyl-1-(4-(2*3*3-trichloroacrylamide)phenyl)-5-(trifluoromethyl)-1H-pyrazole-4-carboxylate inhibits the reaction [Zeranol results in increased phosphorylation of MAPK3 protein] (PMID 27224899)
- ML 204 inhibits the reaction [Zeranol results in increased phosphorylation of MAPK3 protein] (PMID 27224899)
- Zeranol inhibits the reaction [Homocysteine results in increased expression of NOS2A protein] (PMID 16757814)
- Zeranol inhibits the reaction [Homocysteine results in decreased expression of NOS3 protein] (PMID 16757814)
- ethyl-1-(4-(2*3*3-trichloroacrylamide)phenyl)-5-(trifluoromethyl)-1H-pyrazole-4-carboxylate inhibits the reaction [Zeranol results in increased phosphorylation of PRKCB protein] (PMID 27224899)
- ethyl-1-(4-(2*3*3-trichloroacrylamide)phenyl)-5-(trifluoromethyl)-1H-pyrazole-4-carboxylate inhibits the reaction [Zeranol results in increased expression of PTGS2 mRNA] (PMID 27224899)
- ethyl-1-(4-(2*3*3-trichloroacrylamide)phenyl)-5-(trifluoromethyl)-1H-pyrazole-4-carboxylate inhibits the reaction [Zeranol results in increased expression of PTGS2 protein] (PMID 27224899)

Effects on cell and tissue processes:
- daidzein promotes the reaction [Zeranol results in increased alkaline phosphatase activity], in Endometrium, Cell Line, Tumor (PMID 35986755)
- Equol promotes the reaction [Zeranol results in increased alkaline phosphatase activity], in Endometrium, Cell Line, Tumor (PMID 35986755)
- Genistein promotes the reaction [Zeranol results in increased alkaline phosphatase activity], in Endometrium, Cell Line, Tumor (PMID 35986755)
- Zeranol affects the reaction [glycitein affects alkaline phosphatase activity], in Endometrium, Cell Line, Tumor (PMID 35986755)
- Zeranol promotes the reaction [daidzein results in increased alkaline phosphatase activity], in Endometrium, Cell Line, Tumor (PMID 35986755)
- Zeranol promotes the reaction [Equol results in increased alkaline phosphatase activity], in Endometrium, Cell Line, Tumor (PMID 35986755)
- Zeranol results in increased alkaline phosphatase activity, in Endometrium, Cell Line, Tumor (PMID 35986755)
- Zeranol affects cellular calcium ion homeostasis, in Chorionic Villi, Epithelium, Cell Line, Tumor (PMID 27224899)
- [3-(6-isobutyl-9-methoxy-1,4-dioxo-1,2,3,4,6,7,12,12a-octahydropyrazino(1',2'-1,6)pyrido(3,4-b)indol-3-yl)propionic acid tert-butyl ester results in increased susceptibility to Zeranol] which results in decreased cellular metabolic process, in Trophoblasts, Cell Line, Tumor (PMID 30610963)
- [anandamide results in increased susceptibility to Zeranol] which results in decreased cellular metabolic process, in Trophoblasts, Cell Line, Tumor (PMID 30610963)
- daidzein affects the reaction [Zeranol affects cellular metabolic process], in Endometrium, Cell Line, Tumor (PMID 35986755)
- Equol affects the reaction [Zeranol affects cellular metabolic process], in Endometrium, Cell Line, Tumor (PMID 35986755)
- Genistein affects the reaction [Zeranol affects cellular metabolic process], in Endometrium, Cell Line, Tumor (PMID 35986755)
- glycitein affects the reaction [Zeranol affects cellular metabolic process], in Endometrium, Cell Line, Tumor (PMID 35986755)
- Zeranol affects cellular metabolic process, in Endometrium, Cell Line, Tumor (PMID 35986755)
- Zeranol affects the reaction [daidzein affects cellular metabolic process], in Endometrium, Cell Line, Tumor (PMID 35986755)
- Zeranol affects the reaction [Equol affects cellular metabolic process], in Endometrium, Cell Line, Tumor (PMID 35986755)
- Zeranol affects the reaction [Genistein affects cellular metabolic process], in Endometrium, Cell Line, Tumor (PMID 35986755)
- Zeranol affects the reaction [glycitein affects cellular metabolic process], in Endometrium, Cell Line, Tumor (PMID 35986755)
- Zeranol affects positive regulation of ERK1 and ERK2 cascade, in Placenta, Cell Line (PMID 23538034)
- Zeranol affects positive regulation of protein kinase C signaling, in Placenta, Cell Line (PMID 23538034)
